Relations of Homo sapiens NYAP1 in Comparative Toxicogenomics Database, through Pathway Commons
Pathway Commons computed the links between genes from records about chemicals. Many just mean that two genes share a chemical or a treatment in the cited papers.

NYAP1 has its expression controlled by DLGAP1-AS2 [PMID 33656867].
NYAP1 is affected by BKM120 [PMID 36139627]; N(alpha)-methyl-L-tryptophan [PMID 31054353]; Resveratrol [PMID 23557933]; benzo[a]pyrene [PMID 27901495]; bisphenol A [PMID 27685785, 30816183, 34947998, 36232920]; niclosamide [PMID 36318118]; silicon dioxide [PMID 25895662]; sotorasib [PMID 36139627]; testosterone [PMID 33359661]; trametinib [PMID 36139627]; vorinostat [PMID 27188386].